MIR1468 (Homo sapiens): relations recorded in Comparative Toxicogenomics Database

MIR1468 is affected by decabromodiphenyl ether [PMID 34166751]; microcystin-LR [PMID 29518473]; paracetamol [PMID 28545106]; progesterone [PMID 22950660].